# 2-Carboxy-D-arabinitol 1-phosphate
KEGG compound C04234
Also called: 2-Carboxyarabinitol 1-phosphate

## Properties
- Formula: C6H13O10P
- Exact mass: 276.0246
- Mol weight: 276.14

## Reactions
- 2-Carboxy-D-arabinitol 1-phosphate + H2O <=> 2-Carboxy-D-arabinitol + Orthophosphate (R04167, EC 3.1.3.63)

## Cross-references
- CAS: 106777-19-9
- PubChem: 6903
- ChEBI: 17541
- KNApSAcK: C00001158
- J-GLOBAL: J623.313I
